Interleukins and Ischemic Stroke
Interleukins and Ischemic Stroke. Hua Zhu, et al. Front Immunol. 2022;13:828447. PMC8841354, F5

Anti-inflammatory ILs in ischemic stroke. After stroke, increased IL-2 activates Tregs, leading to the increased expression of CD39 and CD73. The increased IL-4 promotes the polarization of macrophages to the M2 phenotype and decreases the expression of pro-inflammatory cytokines such as IL-1β and TNF-α by activating STAT6. IL-10 also reduces the expression of pro-inflammatory cytokines, maintains the activity of Th1, ultimately exerting an anti-inflammatory action. IL-13 also increases the polarization of macrophages to the M2 phenotype, decreases the expression of pro-inflammatory cytokines and decreases the loss of neurons. IL-19 mainly preserves the reduced the number of CD4+, CD8+, and B cells and reduces the expression of pro-inflammatory cytokines. IL-33 inhibits inflammation after stroke mainly through the ST2/IL-33 signaling pathway.

Text mining of the figure suggests these Homo sapiens genes: STAT6, IL1B, IL18, IL19, CD4, ST2, IL33
